RDH11, retinol dehydrogenase 11 (all-trans/9-cis/11-cis) (Homo sapiens)

Lipid-related gene in the LIPID MAPS Proteome Database (LMP001946). Gene ID 51109. UniProt Q8TC12.

Synonyms: ARSDR1; CGI82; HCBP12; MDT1; PSDR1; RALR1; SCALD; SDR7C1
Alternate names: retinol dehydrogenase 11; retinal reductase 1; HCV core-binding protein HCBP12; prostate short-chain dehydrogenase reductase 1; prostate short-chain dehydrogenase/reductase 1; short chain dehydrogenase/reductase family 7C, member 1; androgen-regulated short-chain dehydrogenase/reductase 1
Map Location: 14q24.1
EC Number: 1.1.1.300
Summary: The protein encoded by this gene is an NADPH-dependent retinal reductase and a short-chain dehydrogenase/reductase. The encoded protein has no steroid dehydrogenase activity. [provided by RefSeq, Nov 2011]
Biophysicochemical Properties: Kinetic parameters: KM=0.23 uM for NADPH ; KM=0.8 uM for NADP ; KM=0.5 uM for all-trans-retinal ; KM=0.62 uM for 13-cis-retinal ; KM=0.19 uM for 9-cis-retinal ; KM=1.3 uM for all-trans-retinol ; Vmax=18 nmol/min/mg enzyme with all-trans-retinal as substrate ; Vmax=7 nmol/min/mg enzyme with 13-cis-retinal as substrate ; Vmax=1.6 nmol/min/mg enzyme with 9-cis-retinal as substrate ; Vmax=0.95 nmol/min/mg enzyme with all-trans-retinol as substrate ; Note=Vmax is measured per mg microsomal protein.;
Catalytic Activity: All-trans-retinol + NADP(+) = all-trans- retinal + NADPH.
Function: Exhibits an oxidoreductive catalytic activity towards retinoids. Most efficient as an NADPH-dependent retinal reductase. Displays high activity towards 9-cis and all-trans-retinol. Also involved in the metabolism of short-chain aldehydes. No steroid dehydrogenase activity detected.
Induction: By androgens in prostate cancer cells.
Ptm: Not glycosylated.
Similarity: Belongs to the short-chain dehydrogenases/reductases (SDR) family.
Subcellular Location: Endoplasmic reticulum membrane ; Single-pass type II membrane protein .
Tissue Specificity: Predominantly expressed in the epithelial cells of prostate, in both basal and luminal secretory cell populations. Expressed at low levels in spleen, thymus, testis, ovary, small intestine, colon, peripherical blood leukocytes, kidney, adrenal gland and fetal liver. Not detected in prostatic fibromuscular stromal cells, endothelial cells, or infiltrating lymphocytes.
KEGG pathways: Retinol metabolism
Reactome pathways: Retinoid metabolism and transport; The canonical retinoid cycle in rods (twilight vision); Visual phototransduction
GO function: NADP-retinol dehydrogenase activity (IDA); retinol dehydrogenase activity (ISS)
GO process: adaptation of rhodopsin mediated signaling (IEA); phototransduction, visible light (TAS); retinal metabolic process (IDA); retinoid metabolic process (TAS); retinol metabolic process (ISS)
GO component: endoplasmic reticulum membrane (TAS); integral component of membrane (IEA); intracellular (ISS); photoreceptor inner segment (IEA)
Domains: Glucose/ribitol dehydrogenase; NAD(P)-binding domain; Short-chain dehydrogenase/reductase SDR